(R)-pantothenate biosynthesis in Exiguobacterium artemiae (strain DSM 17290 / CCUG 55495 / CIP 109462 / JCM 13490 / 255-15) (Exiguobacterium sibiricum)

Class: Cofactor biosynthesis

Sub-pathway: (R)-pantoate from 3-methyl-2-oxobutanoate
Step 1 of 2: 3-methyl-2-oxobutanoate hydroxymethyltransferase, gene panB (Exig_1780), UniProt B1YHQ9, EC 2.1.2.11
  (6R)-5,10-methylene-5,6,7,8-tetrahydrofolate + 3-methyl-2-oxobutanoate + H2O = 2-dehydropantoate + (6S)-5,6,7,8-tetrahydrofolate [RHEA:11824]
  Cofactors: Mg(2+)
  Location: Cytoplasm
  Evidence for the pathway: by sequence model

Sub-pathway: beta-alanine from L-aspartate
Step 1 of 1: Aspartate 1-decarboxylase, gene panD (Exig_1778), UniProt B1YHQ7, EC 4.1.1.11
  L-aspartate + H(+) = beta-alanine + CO2 [RHEA:19497]
  Cofactors: pyruvate
  Location: Cytoplasm
  Evidence for the pathway: by sequence model

Sub-pathway: (R)-pantothenate from (R)-pantoate and beta-alanine
Step 1 of 1: Pantothenate synthetase, gene panC (Exig_1779), UniProt B1YHQ8, EC 6.3.2.1
  (R)-pantoate + beta-alanine + ATP = (R)-pantothenate + AMP + diphosphate + H(+) [RHEA:10912]
  Location: Cytoplasm
  Evidence for the pathway: by sequence model
